A compound

Properties
- Formula: C20H34O5
- Exact mass: 354.2406
- Mol weight: 354.48

Reactions
- this compound + NADP+ <=> Prostaglandin D2 + H+ + NADPH (R02799, EC 1.1.1.188)

Pathways
- Arachidonic acid metabolism (map00590)

Classification
- Lipids > FA  Fatty acyls > FA03 Eicosanoids > FA0301 Prostaglandins

The compound described above: 11-epi-Prostaglandin F2alpha
KEGG compound C05959
Also called: 11-epi-Prostaglandin F2a; 11-epi-PGF2alpha; 11-epi-PGF2a

Cross-references
- PubChem: 8243
- ChEBI: 27595
- LIPIDMAPS: LMFA03010036
- NIKKAJI: J401.553C
